3alpha-Hydroxysteroid (cpd01969) in ModelSEED biochemistry

formula C19H32O, charge 0, mass 276.0; SMILES CC12CCCC1C1CCC3C[C@H](O)CCC3(C)C1CC2; InChIKey DJTOLSNIKJIDFF-SJURODHESA-N

KEGG C03072

Consumed in:
- NAD + 3alpha-Hydroxysteroid <=> NADH + H+ + 3-Oxosteroid (rxn40224, EC 1.1.1.357)
- NADP + 3alpha-Hydroxysteroid <=> NADPH + H+ + 3-Oxosteroid (rxn40225)